A KEGG BRITE hierarchy (part 33 of 34)

## 5. Isomerase reactions
      R06922 2-Carboxy-2-hydroxy-8-carboxychromene  2-Hydroxy-3-carboxybenzalpyruvate
      R06933 2-Hydroxy-7-hydroxymethylchromene-2-carboxylate  2-Hydroxy-4-hydroxymethylbenzalpyruvate
5.4 Intramolecular transferases
  5.4.1 Transferring acyl groups
    5.4.1.1
      R03334 2-Acyl-sn-glycero-3-phosphocholine  1-Acyl-sn-glycero-3-phosphocholine
    5.4.1.3
      R09283 2-Methylfumaryl-CoA  3-Methylfumaryl-CoA
    5.4.1.4
      R10846 D-Galactaro-1,5-lactone  D-Galactaro-1,4-lactone
  5.4.2 Phosphotransferases (phosphomutases)
    5.4.2.2
      R08639 D-Glucose 1-phosphate  D-Glucose 6-phosphate
      R00959 D-Glucose 1-phosphate  alpha-D-Glucose 6-phosphate
      R01057 alpha-D-Ribose 1-phosphate  D-Ribose 5-phosphate
      R03319 alpha-D-Hexose 1-phosphate  alpha-D-Hexose 6-phosphate
    5.4.2.3
      R08193 N-Acetyl-D-glucosamine 6-phosphate  N-Acetyl-alpha-D-glucosamine 1-phosphate
    5.4.2.4
      R01662 3-Phospho-D-glyceroyl phosphate  2,3-Bisphospho-D-glycerate
    5.4.2.5
      R08639 D-Glucose 1-phosphate  D-Glucose 6-phosphate
      R00959 D-Glucose 1-phosphate  alpha-D-Glucose 6-phosphate
    5.4.2.6
      R02728 beta-D-Glucose 1-phosphate  beta-D-Glucose 6-phosphate
      R11310 beta-D-Glucose 1-phosphate  D-Glucose 6-phosphate
    5.4.2.7
      R01057 alpha-D-Ribose 1-phosphate  D-Ribose 5-phosphate
      R02749 2-Deoxy-D-ribose 1-phosphate  2-Deoxy-D-ribose 5-phosphate
    5.4.2.8
      R01818 D-Mannose 6-phosphate  D-Mannose 1-phosphate
    5.4.2.9
      R00661 Phosphoenolpyruvate  3-Phosphonopyruvate
    5.4.2.10
      R02060 alpha-D-Glucosamine 1-phosphate  D-Glucosamine 6-phosphate
    5.4.2.11
      R01516 2,3-Bisphospho-D-glycerate + Protein histidine  3-Phospho-D-glycerate + Protein N(tau)-phospho-L-histidine
      R01518 2-Phospho-D-glycerate  3-Phospho-D-glycerate
    5.4.2.12
      R01518 2-Phospho-D-glycerate  3-Phospho-D-glycerate
    5.4.2.13
      R12221 D-Galactosamine 6-phosphate  alpha-D-Galactosamine 1-phosphate
  5.4.3 Transferring amino groups
    5.4.3.2
      R00461 L-Lysine  (3S)-3,6-Diaminohexanoate
    5.4.3.3
      R02852 D-Lysine  (2R,5S)-2,5-Diaminohexanoate
      R03275 (3S)-3,6-Diaminohexanoate  (3S,5S)-3,5-Diaminohexanoate
    5.4.3.5
      R02461 D-Ornithine  (2R,4S)-2,4-Diaminopentanoate
    5.4.3.6
      R00739 L-Tyrosine  3-Amino-3-(4-hydroxyphenyl)propanoate
      R11366 L-Tyrosine  (S)-beta-Tyrosine
    5.4.3.7
      R01091 L-Leucine  (3R)-beta-Leucine
    5.4.3.8
      R02272 5-Aminolevulinate  (S)-4-Amino-5-oxopentanoate
    5.4.3.9
      R10153 L-Glutamate  3-Aminopentanedioate
    5.4.3.10
      R10286 L-Phenylalanine  L-beta-Phenylalanine
    5.4.3.11
      R10287 L-Phenylalanine  D-beta-Phenylalanine
    5.4.3.-
      R11391 Azatyrosine  (R)-2-Aza-beta-tyrosine
  5.4.4 Transferring hydroxy groups
    5.4.4.1
      R05383 2-Aminophenol  Hydroxylaminobenzene
    5.4.4.2
      R01717 Chorismate  Isochorismate
    5.4.4.3
      R06988 3-Hydroxyaminophenol  Aminohydroquinone
      R09284 3-Hydroxyaminophenol  4-Aminocatechol
    5.4.4.4
      R09708 Geraniol  (+)-Linalool
    5.4.4.5
      R09905 8(R)-HPODE  5S,8R-DiHODE
    5.4.4.6
      R07062 8(R)-HPODE  (7S,8S)-DiHODE
    5.4.4.7
      R10766 Hydroperoxyicosatetraenoate  Hydroxyepoxyicosatrienoate
      R07039 12(S)-HPETE  Hepoxilin A3
      R07040 12(S)-HPETE  Hepoxilin B3
    5.4.4.8
      R11866 Linalool  Geraniol
    5.4.4.9
      R04297 1,2,3-Trihydroxybenzene  Phloroglucinol
    5.4.4.-
      R08681 2-Alkylmalic acid  3-Alkylmalic acid
  5.4.99 Transferring other groups
    5.4.99.1
      R00262 L-threo-3-Methylaspartate  L-Glutamate
    5.4.99.2
      R00833 (R)-Methylmalonyl-CoA  Succinyl-CoA
    5.4.99.3
      R03052 2-Acetolactate  3-Hydroxy-3-methyl-2-oxobutanoic acid
      R05069 (S)-2-Aceto-2-hydroxybutanoate  (R)-3-Hydroxy-3-methyl-2-oxopentanoate
      R05071 (S)-2-Acetolactate  3-Hydroxy-3-methyl-2-oxobutanoic acid
    5.4.99.4
      R03908 2-Methyleneglutarate  Methylitaconate
    5.4.99.5
      R01715 Chorismate  Prephenate
    5.4.99.7
      R03199 (S)-2,3-Epoxysqualene  Lanosterol
    5.4.99.8
      R03200 (S)-2,3-Epoxysqualene  Cycloartenol
    5.4.99.9
      R00505 UDP-alpha-D-galactose  UDP-alpha-D-galactofuranose
      R09009 UDP-L-arabinose  UDP-L-arabinofuranose
    5.4.99.11
      R00810 Sucrose  Palatinose
      R06217 Sucrose  Palatinose
    5.4.99.12
      R03020 tRNA uridine  tRNA pseudouridine
    5.4.99.13
      R01181 2-Methylpropanoyl-CoA  Butanoyl-CoA
    5.4.99.14
      R04510 4-Methylmuconolactone  3-Methylmuconolactone
    5.4.99.15
      R01824 Maltodextrin  1-alpha-D-[(1->4)-alpha-D-Glucosyl](n-1)-alpha-D-glucopyranoside
      R06243 1,4-alpha-D-Glucan(n+1)  G10589(n)
    5.4.99.16
      R01557 Maltose  alpha,alpha-Trehalose
      R06218 Maltose  Trehalose
    5.4.99.17
      R07322 Squalene  Diploptene
    5.4.99.18
      R07405 5-Carboxyamino-1-(5-phospho-D-ribosyl)imidazole  1-(5-Phospho-D-ribosyl)-5-amino-4-imidazolecarboxylate
    5.4.99.30
      R09009 UDP-L-arabinose  UDP-L-arabinofuranose
    5.4.99.31
      R09709 (S)-2,3-Epoxysqualene  Thalianol
    5.4.99.32
      R09689 (S)-2,3-Epoxysqualene  Protostadienol
    5.4.99.33
      R09688 (S)-2,3-Epoxysqualene  Cucurbitadienol
    5.4.99.34
      R09710 (S)-2,3-Epoxysqualene  Germanicol
    5.4.99.35
      R09476 (S)-2,3-Epoxysqualene  Taraxerol
    5.4.99.36
      R09711 (S)-2,3-Epoxysqualene  Isomultiflorenol
    5.4.99.37
      R09712 Squalene  Dammara-20,24-diene
    5.4.99.38
      R09713 (S)-2,3-Epoxysqualene  Camelliol C
    5.4.99.39
      R06469 (S)-2,3-Epoxysqualene  beta-Amyrin
    5.4.99.40
      R06471 (S)-2,3-Epoxysqualene  alpha-Amyrin
    5.4.99.41
      R06466 (S)-2,3-Epoxysqualene  Lupeol
    5.4.99.46
      R09906 (S)-2,3-Epoxysqualene  Shionone
    5.4.99.47
      R09907 (S)-2,3-Epoxysqualene  Parkeol
    5.4.99.48
      R09908 (S)-2,3-Epoxysqualene  Achilleol B
    5.4.99.49
      R09909 (S)-2,3-Epoxysqualene  Glutinol
    5.4.99.50
      R09910 (S)-2,3-Epoxysqualene  Friedelin
    5.4.99.51
      R09911 (S)-2,3-Epoxysqualene  Baccharis oxide
    5.4.99.52
      R09912 (S)-2,3-Epoxysqualene  alpha-seco-Amyrin
    5.4.99.53
      R09913 (S)-2,3-Epoxysqualene  Marneral
    5.4.99.54
      R09914 (S)-2,3-Epoxysqualene  beta-seco-Amyrin
    5.4.99.55
      R09915 (S)-2,3-Epoxysqualene  delta-Amyrin
    5.4.99.56
      R09916 (S)-2,3-Epoxysqualene  Tirucalla-7,24-dien-3beta-ol
    5.4.99.57
      R09917 (S)-2,3-Epoxysqualene  Baruol
    5.4.99.58
      R10010 L-Lysine  (2R,3R)-3-Methylornithine
    5.4.99.59
      R10536 dTDP-D-fucose  dTDP-alpha-D-fucofuranose
    5.4.99.60
      R05814 Cobalt-precorrin 8  Cobyrinate
    5.4.99.61
      R05177 Precorrin 8X  Hydrogenobyrinate
    5.4.99.62
      R08247 beta-D-Ribopyranose  beta-D-Ribofuranose
    5.4.99.63
      R09292 (2R)-Ethylmalonyl-CoA  (2S)-Methylsuccinyl-CoA
    5.4.99.64
      R11334 2-Hydroxyisobutanoyl-CoA  (S)-3-Hydroxybutanoyl-CoA
    5.4.99.65
      R11867 (3S,22S)-2,3:22,23-Diepoxy-2,3,22,23-tetrahydrosqualene  Pre-alpha-onocerin
    5.4.99.66
      R11868 Pre-alpha-onocerin  alpha-Onocerin
    5.4.99.67
      R12491 4-Amino-4-deoxychorismate  4-Amino-4-deoxyprephenate
    5.4.99.-
      R07730 o-Hydroxylaminobenzoate  3-Hydroxyanthranilate
5.5 Intramolecular lyases
  5.5.1 Intramolecular lyases (only sub-subclass identified to date)
    5.5.1.1
      R03959 2,5-Dihydro-5-oxofuran-2-acetate  cis,cis-Muconate
      R05300 4-Methylmuconolactone  3-Methyl-cis,cis-hexadienedioate
      R05390 3-Chloro-cis,cis-muconate  Protoanemonin + Hydrochloric acid + CO2
      R06989 cis,cis-Muconate  (S)-5-Oxo-2,5-dihydrofuran-2-acetate
      R08116 3-Fluoro-cis,cis-muconate  4-Fluoromuconolactone
      R09229 3-Methyl-cis,cis-hexadienedioate  3-Methylmuconolactone
    5.5.1.2
      R03307 2-Carboxy-2,5-dihydro-5-oxofuran-2-acetate  3-Carboxy-cis,cis-muconate
    5.5.1.3
      R04154 Tetrahydroxypteridine  Xanthine-8-carboxylate
    5.5.1.4
      R07324 D-Glucose 6-phosphate  1D-myo-Inositol 3-phosphate
    5.5.1.5
      R03308 3-Carboxy-2,5-dihydro-5-oxofuran-2-acetate  3-Carboxy-cis,cis-muconate
    5.5.1.6
      R07344 Chalcone  Flavanone
      R02446 Naringenin  Naringenin chalcone
      R02898 Flavanone  2'-Hydroxychalcone
      R06556 Isoliquiritigenin  Liquiritigenin
      R07990 Pinocembrin chalcone  Pinocembrin
      R07995 Butein  Butin
    5.5.1.7
      R04259 2-Chloro-2,5-dihydro-5-oxofuran-2-acetate  3-Chloro-cis,cis-muconate
      R05391 3-Chloro-cis,cis-muconate  cis-4-Carboxymethylenebut-2-en-4-olide + Hydrochloric acid
      R05392 trans-2-Chloro-4-carboxymethylenebut-2-en-1,4-olide + Hydrochloric acid  2,5-Dichloro-cis,cis-muconate
      R06834 2,3,5-Trichloro-cis,cis-muconate  2,5-Dichloro-carboxymethylenebut-2-en-4-olide + Hydrochloric acid
      R06840 2-Chloro-cis,cis-muconate  trans-4-Carboxymethylenebut-2-en-4-olide + Hydrochloric acid
      R08119 2-Fluoro-cis,cis-muconate  5-Fluoromuconolactone
      R09135 Tetrachloro-cis,cis-muconate  2,3,5-Trichlorodienelactone + Hydrochloric acid
      R09215 3,5-Dichloro-2-methylmuconate  3,5-Dichloro-2-methylmuconolactone
      R09217 3,5-Dichloro-2-methylmuconolactone  3-Chloro-2-methyldienelactone + Hydrochloric acid
      R09221 3,5-Dichloro-2-methylmuconate  2-Chloro-5-methyl-cis-dienelactone + Hydrochloric acid
    5.5.1.8
      R02007 (+)-Bornyl diphosphate  Geranyl diphosphate
    5.5.1.9
      R03775 Cycloeucalenol  Obtusifoliol
    5.5.1.10
      R04040 alpha-Pinene-oxide  (Z)-2-Methyl-5-isopropylhexa-2,5-dienal
    5.5.1.11
      R04345 2,4-Dichloro-2,5-dihydro-5-oxofuran-2-acetate  2,4-Dichloro-cis,cis-muconate
      R05393 2,4-Dichloro-cis,cis-muconate  trans-2-Chloro-4-carboxymethylenebut-2-en-1,4-olide + Hydrochloric acid
    5.5.1.12
      R06298 Geranylgeranyl diphosphate  Copalyl diphosphate
    5.5.1.13
      R02068 Geranylgeranyl diphosphate  ent-Copalyl diphosphate
    5.5.1.14
      R06312 Geranylgeranyl diphosphate  9alpha-Copalyl diphosphate
    5.5.1.15
      R09714 Geranylgeranyl diphosphate  Terpentedienyl diphosphate
    5.5.1.16
      R09715 Geranylgeranyl diphosphate  Tuberculosinyl diphosphate
    5.5.1.17
      R09625 (S)-beta-Bisabolene  (S)-beta-Macrocarpene
    5.5.1.18
      R06960 all-trans-Neurosporene  alpha-Zeacarotene
      R06963 Lycopene  delta-Carotene
      R07840 delta-Carotene  epsilon-Carotene
    5.5.1.19
      R03824 gamma-Carotene  beta-Carotene
      R04801 all-trans-Neurosporene  beta-Zeacarotene
      R05341 Lycopene  gamma-Carotene
      R06962 delta-Carotene  alpha-Carotene
      R07856 beta-Zeacarotene  7,8-Dihydro-beta-carotene
      R10508 3,4-Dehydrolycopene  Torulene
    5.5.1.20
      R09918 Prosolanapyrone III  (-)-Solanapyrone A
    5.5.1.22
      R10509 Geranyl diphosphate  (-)-Bornyl diphosphate
    5.5.1.23
      R06681 Methyl aklanonate  Aklaviketone
      R06676 Methyl nogalonate  Auraviketone
    5.5.1.24
      R07502 2,3-Dimethyl-5-phytylquinol  gamma-Tocopherol
      R07503 2-Methyl-6-phytylquinol  delta-Tocopherol
      R10623 delta-Tocotrienol  6-Geranylgeranyl-2-methylbenzene-1,4-diol
      R10624 gamma-Tocotrienol  6-Geranylgeranyl-2,3-dimethylbenzene-1,4-diol
    5.5.1.25
      R10900 3,6-Anhydro-L-galactonate  2-Dehydro-3-deoxy-L-galactonate
    5.5.1.26
      R09328 Methyl nogalonate  Nogalaviketone
    5.5.1.27
      R10847 D-Galactaro-1,4-lactone  5-Dehydro-4-deoxy-D-glucarate
      R11083 D-Glucaro-1,4-lactone  5-Dehydro-4-deoxy-D-glucarate
    5.5.1.28
      R11869 Geranylgeranyl diphosphate  (-)-Kolavenyl diphosphate
    5.5.1.29
      R11870 Geranylgeranyl diphosphate  (+)-Kolavenyl diphosphate
    5.5.1.30
      R11871 Geranylgeranyl diphosphate  (13E)-Labda-7,13-dien-15-yl diphosphate
    5.5.1.31
      R12004 3-Geranyl-3-[(Z)-2-isocyanoethenyl]-1H-indole  Hapalindole H
    5.5.1.32
      R12005 3-Geranyl-3-[(Z)-2-isocyanoethenyl]-1H-indole  12-epi-Hapalindole U
    5.5.1.33
      R12006 3-Geranyl-3-[(Z)-2-isocyanoethenyl]-1H-indole  12-epi-Fischerindole U
    5.5.1.34
      R12520 (S)-8-Oxocitronellyl enol  cis-trans-Nepetalactol
    5.5.1.35
      R12521 (S)-8-Oxocitronellyl enol  (+)-cis,cis-Nepetalactol
    5.5.1.36
      R13314 3-Geranyl-3-[(Z)-2-isocyanoethenyl]-1H-indole  Hapalindole U
    5.5.1.37
      R13347 Dehydrosecodine  Catharanthine
    5.5.1.38
      R13346 Dehydrosecodine  Tabersonine
    5.5.1.-
      R02310 trans,trans-Farnesyl diphosphate  Nerolidyl diphosphate
      R05394 3-Sulfomuconate  4-Sulfolactone
      R07829 Cyclopropanecarboxyl-CoA  Crotonoyl-CoA
      R09225 3-Methylmuconolactone  4-Methyl-3-oxoadipate-enol-lactone
5.99 Other isomerases
  5.99.1 Sole sub-subclass for isomerases that do not belong in the other subclasses
    5.99.1.1
      R04010 Benzyl thiocyanate  Benzyl isothiocyanate
    5.99.1.4
      R05137 trans-o-Hydroxybenzylidenepyruvate  2-Hydroxychromene-2-carboxylate

## 6. Ligase reactions
6.1 Forming carbon-oxygen bonds
  6.1.1 Ligases forming aminoacyl-tRNA and related compounds
    6.1.1.1
      R02918 ATP + L-Tyrosine + tRNA(Tyr)  AMP + Diphosphate + L-Tyrosyl-tRNA(Tyr)
    6.1.1.2
      R03664 ATP + L-Tryptophan + tRNA(Trp)  AMP + Diphosphate + L-Tryptophanyl-tRNA(Trp)
    6.1.1.3
      R03663 ATP + L-Threonine + tRNA(Thr)  AMP + Diphosphate + L-Threonyl-tRNA(Thr)
    6.1.1.4
      R03657 ATP + L-Leucine + tRNA(Leu)  AMP + Diphosphate + L-Leucyl-tRNA
    6.1.1.5
      R03656 ATP + L-Isoleucine + tRNA(Ile)  AMP + Diphosphate + L-Isoleucyl-tRNA(Ile)
    6.1.1.6
      R03658 ATP + L-Lysine + tRNA(Lys)  AMP + Diphosphate + L-Lysyl-tRNA
    6.1.1.7
      R03038 ATP + L-Alanine + tRNA(Ala)  AMP + Diphosphate + L-Alanyl-tRNA
    6.1.1.9
      R03665 ATP + L-Valine + tRNA(Val)  AMP + Diphosphate + L-Valyl-tRNA(Val)
    6.1.1.10
      R03659 ATP + L-Methionine + tRNA(Met)  AMP + Diphosphate + L-Methionyl-tRNA
      R04773 ATP + L-Selenomethionine + tRNA(Met)  AMP + Diphosphate + Selenomethionyl-tRNA(Met)
    6.1.1.11
      R03662 ATP + L-Serine + tRNA(Ser)  AMP + Diphosphate + L-Seryl-tRNA(Ser)
      R08218 ATP + L-Serine + tRNA(Sec)  AMP + Diphosphate + L-Seryl-tRNA(Sec)
    6.1.1.12
      R05577 tRNA(Asp) + L-Aspartate + ATP  L-Aspartyl-tRNA(Asp) + Diphosphate + AMP
    6.1.1.13
      R02718 ATP + D-Alanine + Poly(ribitol phosphate)  AMP + Diphosphate + O-D-Alanyl-poly(ribitol phosphate)
      R12812 ATP + D-Alanine + G13185  AMP + Diphosphate + G13186
      R12863 ATP + D-Alanine + alpha-Glycosylated WTA  AMP + Diphosphate + G13180
      R12867 ATP + D-Alanine + beta-Glycosylated WTA  AMP + Diphosphate + G13171
      R12871 ATP + D-Alanine + alpha-O-GlcNAcylated WTA  AMP + Diphosphate + G13175
      R12873 ATP + D-Alanine + beta-O-GlcNAcylated WTA  AMP + Diphosphate + G13177
      R12875 ATP + D-Alanine + G13178  AMP + Diphosphate + G13179
      R12904 ATP + D-Alanine + G13192  AMP + Diphosphate + G13193
    6.1.1.14
      R03654 ATP + Glycine + tRNA(Gly)  AMP + Diphosphate + Glycyl-tRNA(Gly)
    6.1.1.15
      R03661 ATP + L-Proline + tRNA(Pro)  AMP + Diphosphate + L-Prolyl-tRNA(Pro)
    6.1.1.16
      R03650 ATP + L-Cysteine + tRNA(Cys)  AMP + Diphosphate + L-Cysteinyl-tRNA(Cys)
    6.1.1.17
      R05578 tRNA(Glu) + L-Glutamate + ATP  L-Glutamyl-tRNA(Glu) + Diphosphate + AMP
    6.1.1.18
      R03652 ATP + L-Glutamine + tRNA(Gln)  AMP + Diphosphate + Glutaminyl-tRNA
    6.1.1.19
      R03646 ATP + L-Arginine + tRNA(Arg)  AMP + Diphosphate + L-Arginyl-tRNA(Arg)
    6.1.1.20
      R03660 ATP + L-Phenylalanine + tRNA(Phe)  AMP + Diphosphate + L-Phenylalanyl-tRNA(Phe)
    6.1.1.21
      R03655 ATP + L-Histidine + tRNA(His)  AMP + Diphosphate + L-Histidyl-tRNA(His)
    6.1.1.22
      R03648 ATP + L-Asparagine + tRNA(Asn)  AMP + Diphosphate + L-Asparaginyl-tRNA(Asn)
    6.1.1.23
      R03647 ATP + L-Aspartate + tRNA(Asn)  AMP + Diphosphate + L-Aspartyl-tRNA(Asn)
      R05577 tRNA(Asp) + L-Aspartate + ATP  L-Aspartyl-tRNA(Asp) + Diphosphate + AMP
    6.1.1.24
      R03651 ATP + L-Glutamate + tRNA(Gln)  AMP + Diphosphate + L-Glutamyl-tRNA(Gln)
      R05578 tRNA(Glu) + L-Glutamate + ATP  L-Glutamyl-tRNA(Glu) + Diphosphate + AMP
    6.1.1.26
      R08578 ATP + L-Pyrrolysine + tRNA(Pyl)  AMP + Diphosphate + L-Pyrrolysyl-tRNA(Pyl)
    6.1.1.27
      R08576 O-Phospho-L-serine + tRNA(Cys) + ATP  O-Phosphoseryl-tRNA(Cys) + Diphosphate + AMP
  6.1.2 acid-alcohol ligases (ester synthases)
    6.1.2.1
      R09588 D-Alanine + (R)-Lactate + ATP  D-Alanyl-(R)-lactate + ADP + Orthophosphate
    6.1.2.2
      R10541 Carbamoyl phosphate + ATP + H2O  Diphosphate + O-Carbamoyladenylate + Orthophosphate
      R10543 O-Carbamoyladenylate + Tobramycin  AMP + Nebramycin 5'
      R10544 O-Carbamoyladenylate + Kanamycin A  AMP + 6''-O-Carbamoylkanamycin A
      R10767 Tobramycin + Carbamoyl phosphate + ATP + H2O  Nebramycin 5' + AMP + Diphosphate + Orthophosphate
      R10768 Kanamycin A + Carbamoyl phosphate + ATP + H2O  6''-O-Carbamoylkanamycin A + AMP + Diphosphate + Orthophosphate
      R11279 Kanamycin B + Carbamoyl phosphate + ATP + H2O  Nebramycin factor 4 + AMP + Diphosphate + Orthophosphate
  6.1.3 Cyclo-ligases
    6.1.3.1
      R11775 (2R,3S)-2-Alkyl-3-hydroxyalkanoate + ATP  cis-3-Alkyl-4-alkyloxetan-2-one + AMP + Diphosphate
6.2 Forming carbon-sulfur bonds
  6.2.1 Acid-thiol ligases
    6.2.1.1
      R00235 ATP + Acetate + CoA  AMP + Diphosphate + Acetyl-CoA
      R00236 Acetyl adenylate + CoA  AMP + Acetyl-CoA
      R00316 ATP + Acetate  Diphosphate + Acetyl adenylate
      R00925 ATP + Propanoate + CoA  AMP + Diphosphate + Propanoyl-CoA
      R00926 Propionyladenylate + CoA  AMP + Propanoyl-CoA
      R01354 ATP + Propanoate  Diphosphate + Propionyladenylate
    6.2.1.2
      R00389 ATP + Medium-chain fatty acid + CoA  AMP + Diphosphate + Medium-chain acyl-CoA
      R01176 ATP + Butanoic acid + CoA  AMP + Diphosphate + Butanoyl-CoA
    6.2.1.3
      R00390 ATP + Long-chain fatty acid + CoA  AMP + Diphosphate + Long-chain acyl-CoA
      R01280 ATP + Hexadecanoic acid + CoA  AMP + Palmitoyl-CoA + Diphosphate
    6.2.1.4
      R00432 GTP + Succinate + CoA  GDP + Orthophosphate + Succinyl-CoA
      R00727 ITP + Succinate + CoA  IDP + Orthophosphate + Succinyl-CoA
      R02405 GTP + Itaconate + CoA  GDP + Orthophosphate + Itaconyl-CoA
      R02406 ITP + Itaconate + CoA  IDP + Orthophosphate + Itaconyl-CoA
    6.2.1.5
      R00405 ATP + Succinate + CoA  ADP + Orthophosphate + Succinyl-CoA
      R02404 ATP + Itaconate + CoA  ADP + Orthophosphate + Itaconyl-CoA
    6.2.1.6
      R02402 ATP + Glutarate + CoA  ADP + Orthophosphate + Glutaryl-CoA
    6.2.1.7
      R02794 ATP + Cholic acid + CoA  AMP + Diphosphate + Choloyl-CoA
      R04580 ATP + 3alpha,7alpha,12alpha-Trihydroxy-5beta-cholestanoate + CoA  AMP + Diphosphate + 3alpha,7alpha,12alpha-Trihydroxy-5beta-cholestanoyl-CoA
      R04507 ATP + 3alpha,7alpha-Dihydroxy-5beta-cholestanate + CoA  AMP + Diphosphate + 3alpha,7alpha-Dihydroxy-5beta-cholestanoyl-CoA
      R08733 3alpha,7alpha,12alpha-Trihydroxy-5beta-cholestanoate + ATP + CoA  (25R)-3alpha,7alpha,12alpha-Trihydroxy-5beta-cholestan-26-oyl-CoA + AMP + Diphosphate
      R08738 3alpha,7alpha-Dihydroxy-5beta-cholestanate + ATP + CoA  (25R)-3alpha,7alpha-Dihydroxy-5beta-cholestanoyl-CoA + AMP + Diphosphate
      R08743 Chenodeoxycholoyl-CoA + AMP + Diphosphate  Chenodeoxycholate + CoA + ATP
    6.2.1.8
      R01558 ATP + Oxalate + CoA  AMP + Diphosphate + Oxalyl-CoA
    6.2.1.9
      R01256 ATP + (S)-Malate + CoA  ADP + Orthophosphate + L-Malyl-CoA
    6.2.1.10
      R00394 GTP + Carboxylate + CoA  GDP + Orthophosphate + Acyl-CoA
    6.2.1.11
      R01075 ATP + Biotin + CoA  AMP + Diphosphate + Biotinyl-CoA
      R01074 ATP + Biotin  Diphosphate + Biotinyl-5'-AMP
      R03762 Biotinyl-5'-AMP + CoA  AMP + Biotinyl-CoA
    6.2.1.12
      R01616 ATP + 4-Coumarate + CoA  AMP + Diphosphate + p-Coumaroyl-CoA
      R01943 ATP + Caffeate + CoA  AMP + Diphosphate + Caffeoyl-CoA
      R02194 ATP + Ferulate + CoA  AMP + Diphosphate + Feruloyl-CoA
      R02221 ATP + Sinapate + CoA  AMP + Diphosphate + Sinapoyl-CoA
      R02255 ATP + trans-Cinnamate + CoA  AMP + Diphosphate + Cinnamoyl-CoA
      R06583 5-Hydroxyferulic acid + CoA + ATP  5-Hydroxyferuloyl-CoA + AMP + Diphosphate
    6.2.1.13
      R00229 ATP + Acetate + CoA  ADP + Acetyl-CoA + Orthophosphate
      R00920 ATP + Propanoate + CoA  ADP + Orthophosphate + Propanoyl-CoA
    6.2.1.14
      R03209 ATP + Pimelate + CoA  AMP + Diphosphate + Pimeloyl-CoA
    6.2.1.15
      R01598 ATP + Arachidonate + CoA  AMP + Diphosphate + Arachidonyl-CoA
    6.2.1.16
      R01357 ATP + Acetoacetate + CoA  AMP + Diphosphate + Acetoacetyl-CoA
    6.2.1.17
      R00925 ATP + Propanoate + CoA  AMP + Diphosphate + Propanoyl-CoA
      R00926 Propionyladenylate + CoA  AMP + Propanoyl-CoA
      R01354 ATP + Propanoate  Diphosphate + Propionyladenylate
    6.2.1.18
      R01322 ATP + Citrate + CoA  ADP + Orthophosphate + (3S)-Citryl-CoA
    6.2.1.19
      R01407 ATP + Long-chain fatty acid + [Protein]-L-cysteine  AMP + Diphosphate + [Protein]-S-(long-chain-acyl)-L-cysteine
    6.2.1.20
      R01406 ATP + Long-chain fatty acid + Acyl-carrier protein  AMP + Diphosphate + Long-chain acyl-[acyl-carrier protein]
    6.2.1.22
      R04449 ATP + Acetate + Holo-[citrate (pro-3S)-lyase]  AMP + Diphosphate + Acetyl-[citrate (pro-3S)-lyase]
    6.2.1.23
      R04157 ATP + alpha,omega-Dicarboxylic acid + CoA  AMP + Diphosphate + omega-Carboxyacyl-CoA
    6.2.1.24
      R03631 ATP + Phytanate + CoA  AMP + Diphosphate + Phytanoyl-CoA
    6.2.1.25
      R01422 ATP + Benzoate + CoA  AMP + Diphosphate + Benzoyl-CoA
    6.2.1.26
      R04030 ATP + 2-Succinylbenzoate + CoA  AMP + Diphosphate + 2-Succinylbenzoyl-CoA
    6.2.1.27
      R01300 ATP + 4-Hydroxybenzoate + CoA  AMP + Diphosphate + 4-Hydroxybenzoyl-CoA
    6.2.1.28
      R04507 ATP + 3alpha,7alpha-Dihydroxy-5beta-cholestanate + CoA  AMP + Diphosphate + 3alpha,7alpha-Dihydroxy-5beta-cholestanoyl-CoA
    6.2.1.30
      R02539 ATP + Phenylacetic acid + CoA  AMP + Diphosphate + Phenylacetyl-CoA
    6.2.1.31
      R02986 ATP + 2-Furoate + CoA  AMP + Diphosphate + 2-Furoyl-CoA
    6.2.1.32
      R00982 ATP + Anthranilate + CoA  AMP + Diphosphate + Anthraniloyl-CoA
      R07416 ATP + N-Methylanthranilate + CoA  AMP + Diphosphate + N-Methylanthraniloyl-CoA
    6.2.1.33
      R03932 ATP + 4-Chlorobenzoate + CoA  AMP + Diphosphate + 4-Chlorobenzoyl-CoA
      R08117 4-Fluorobenzoate + CoA + ATP  4-Fluorobenzoyl-CoA + AMP + Diphosphate
    6.2.1.34
      R05744 Ferulate + CoA + ATP  Feruloyl-CoA + Products of ATP breakdown
    6.2.1.35
      R09475 ATP + Acetate + Acyl-carrier protein  AMP + Diphosphate + Acetyl-[acyl-carrier protein]
    6.2.1.36
      R09286 3-Hydroxypropionyl-CoA + Diphosphate + AMP  3-Hydroxypropanoate + CoA + ATP
    6.2.1.37
      R09589 ATP + 3-Hydroxybenzoate + CoA  AMP + Diphosphate + 3-Hydroxybenzoyl-CoA
    6.2.1.38
      R10003 [(1R)-2,2,3-Trimethyl-5-oxocyclopent-3-enyl]acetate + ATP + CoA  AMP + Diphosphate + [(1R)-2,2,3-Trimethyl-5-oxocyclopent-3-enyl]acetyl-CoA
    6.2.1.39
      R08905 ATP + L-Glutamate + Acyl-carrier protein  ADP + Orthophosphate + gamma-L-Glutamyl-[acp]
      R08906 ATP + L-Glutamate + 4-Aminobutyryl-[acp]  ADP + Orthophosphate + 4-(gamma-L-Glutamylamino)butanoyl-[acp]
    6.2.1.40
      R09279 4-Hydroxybutanoic acid + ATP + CoA  4-Hydroxybutyryl-CoA + AMP + Diphosphate
    6.2.1.41
      R10769 ATP + 3-[(3aS,4S,7aS)-7a-Methyl-1,5-dioxo-octahydro-1H-inden-4-yl]propanoate + CoA  AMP + Diphosphate + 3-[(3aS,4S,7aS)-7a-Methyl-1,5-dioxo-octahydro-1H-inden-4-yl]propanoyl-CoA
    6.2.1.42
      R10770 ATP + Delta4-Dafachronic acid + CoA  AMP + Diphosphate + (25S)-3-Oxocholest-4-en-26-oyl-CoA
      R13461 (25R)-3-Oxocholest-4-en-26-oate + ATP + CoA  (25R)-3-Oxocholest-4-en-26-oyl-CoA + AMP + Diphosphate
    6.2.1.43
      R10771 ATP + 2-Hydroxy-7-methoxy-5-methyl-1-naphthoate + CoA  AMP + Diphosphate + 2-Hydroxy-7-methoxy-5-methyl-1-naphthoyl-CoA
    6.2.1.44
      R10820 ATP + 3-(Methylthio)propanoate + CoA  AMP + Diphosphate + 3-(Methylthio)propanoyl-CoA
    6.2.1.46
      R11084 ATP + L-allo-Isoleucine + Peptidyl-carrier protein  AMP + Diphosphate + L-allo-Isoleucyl-[peptidyl-carrier protein]
    6.2.1.47
      R12148 ATP + Medium-chain fatty acid + Acyl-carrier protein  AMP + Diphosphate + Medium-chain acyl-[acyl-carrier protein]
    6.2.1.48
      R11632 ATP + L-Carnitine + CoA  AMP + Diphosphate + L-Carnitinyl-CoA
    6.2.1.50
      R11608 ATP + 4-Hydroxybenzoate  Diphosphate + 4-Hydroxybenzoyl-adenylate
      R11872 ATP + 4-Hydroxybenzoate + Acyl-carrier protein  AMP + Diphosphate + 4-Hydroxybenzoyl-[acp]
      R11873 4-Hydroxybenzoyl-adenylate + Acyl-carrier protein  AMP + 4-Hydroxybenzoyl-[acp]
    6.2.1.51
      R11537 ATP + 17-(4-Hydroxyphenyl)heptadecanoate  Diphosphate + 17-(4-Hydroxyphenyl)heptadecanoyl adenylate
      R11538 ATP + 19-(4-Hydroxyphenyl)nonadecanoate  Diphosphate + 19-(4-Hydroxyphenyl)nonadecanoyl adenylate
      R11922 ATP + 17-(4-Hydroxyphenyl)heptadecanoate + Acyl-carrier protein  AMP + Diphosphate + 17-(4-Hydroxyphenyl)heptadecanoyl-[acp]
      R11923 17-(4-Hydroxyphenyl)heptadecanoyl adenylate + Acyl-carrier protein  AMP + 17-(4-Hydroxyphenyl)heptadecanoyl-[acp]
      R11924 ATP + 19-(4-Hydroxyphenyl)nonadecanoate + Acyl-carrier protein  AMP + Diphosphate + 19-(4-Hydroxyphenyl)nonadecanoyl-[acp]
      R11925 19-(4-Hydroxyphenyl)nonadecanoyl adenylate + Acyl-carrier protein  AMP + 19-(4-Hydroxyphenyl)nonadecanoyl-[acp]
    6.2.1.52
      R11926 ATP + L-Firefly luciferin + CoA  AMP + Diphosphate + L-Firefly luciferyl-CoA
    6.2.1.53
      R12056 ATP + L-Proline  Diphosphate + (L-Prolyl)adenylate
      R06746 L-Proline + Peptidyl-carrier protein + ATP  L-Prolyl-[pcp] + AMP + Diphosphate
      R12057 (L-Prolyl)adenylate + Peptidyl-carrier protein  AMP + L-Prolyl-[pcp]
    6.2.1.56
      R10758 4-Hydroxybutanoic acid + ATP + CoA  4-Hydroxybutyryl-CoA + ADP + Orthophosphate
    6.2.1.57
      R12393 ATP + Octadecanoic acid  Diphosphate + (Stearoyl)adenylate
      R12396 ATP + Hexadecanoic acid  Diphosphate + (Palmitoyl)adenylate
      R12394 (Stearoyl)adenylate + Peptidyl-carrier protein  AMP + Stearoyl-[(hydroxy)phthioceranic acid synthase]
      R12395 ATP + Octadecanoic acid + Peptidyl-carrier protein  AMP + Diphosphate + Stearoyl-[(hydroxy)phthioceranic acid synthase]
      R12397 (Palmitoyl)adenylate + Peptidyl-carrier protein  AMP + Palmitoyl-[(hydroxy)phthioceranic acid synthase]
      R12398 ATP + Hexadecanoic acid + Peptidyl-carrier protein  AMP + Diphosphate + Palmitoyl-[(hydroxy)phthioceranic acid synthase]
    6.2.1.58
      R12485 ATP + Isophthalate + CoA  AMP + Diphosphate + Isophthalyl-CoA
    6.2.1.60
      R12494 ATP + Marinolic acid  AMP + Diphosphate + Marinoloyl-CoA
      R12495 ATP + Pseudomonic acid  AMP + Diphosphate + Pseudomonoyl-CoA
    6.2.1.61
      R12640 ATP + Salicylate  (Salicyl)adenylate + Diphosphate
      R12804 (Salicyl)adenylate + Peptidyl-carrier protein  AMP + Salicyl-[peptidyl-carrier protein]
      R12805 ATP + Salicylate + Peptidyl-carrier protein  AMP + Diphosphate + Salicyl-[peptidyl-carrier protein]
    6.2.1.62
      R12575 ATP + 3,4-Dihydroxybenzoate + Aryl-carrier protein  AMP + Diphosphate + 3,4-Dihydroxybenzoyl-[aryl-carrier protein]
      R12576 ATP + 3,4-Dihydroxybenzoate  Diphosphate + (3,4-Dihydroxybenzoyl)adenylate
      R12577 (3,4-Dihydroxybenzoyl)adenylate + Aryl-carrier protein  AMP + 3,4-Dihydroxybenzoyl-[aryl-carrier protein]
    6.2.1.63
      R12572 ATP + L-Arginine  Diphosphate + (L-Arginyl)adenylate
      R12573 L-Arginine + Peptidyl-carrier protein + ATP  L-Arginyl-[pcp] + AMP + Diphosphate
      R12574 (L-Arginyl)adenylate + Peptidyl-carrier protein  AMP + L-Arginyl-[pcp]
    6.2.1.65
      R12640 ATP + Salicylate  (Salicyl)adenylate + Diphosphate
      R12641 (Salicyl)adenylate + CoA  AMP + 2-Hydroxybenzoyl-CoA
      R12642 ATP + Salicylate + CoA  AMP + Diphosphate + 2-Hydroxybenzoyl-CoA
    6.2.1.66
      R12721 ATP + Glycine  Diphosphate + Glycyl-AMP
      R12722 Glycyl-AMP + Peptidyl-carrier protein  AMP + Glycyl-[peptidyl-carrier protein]
      R12723 ATP + Glycine + Peptidyl-carrier protein  AMP + Diphosphate + Glycyl-[peptidyl-carrier protein]
    6.2.1.67
      R12725 ATP + L-Alanine  Diphosphate + (L-Alanyl)adenylate
      R12726 (L-Alanyl)adenylate + Peptidyl-carrier protein  AMP + L-Alanyl-[peptidyl-carrier protein]
      R12727 ATP + L-Alanine + Peptidyl-carrier protein  AMP + Diphosphate + L-Alanyl-[peptidyl-carrier protein]
    6.2.1.68
      R12728 ATP + L-Glutamate  Diphosphate + (L-Glutamyl)adenylate
      R12729 (L-Glutamyl)adenylate + Peptidyl-carrier protein  AMP + L-Glutamyl-[peptidyl-carrier protein]
      R12730 ATP + L-Glutamate + Peptidyl-carrier protein  AMP + Diphosphate + L-Glutamyl-[peptidyl-carrier protein]
    6.2.1.69
      R12765 ATP + L-Cysteine  Diphosphate + (L-Cysteinyl)adenylate
      R12766 (L-Cysteinyl)adenylate + Peptidyl-carrier protein  AMP + L-Cysteinyl-protein
      R12767 ATP + L-Cysteine + Peptidyl-carrier protein  AMP + Diphosphate + L-Cysteinyl-protein
    6.2.1.70
      R12772 ATP + L-Threonine  Diphosphate + (L-Threonyl)adenylate
      R12773 (L-Threonyl)adenylate + Peptidyl-carrier protein  AMP + L-Threonyl-[L-threonyl-carrier protein]
      R12774 ATP + L-Threonine + Peptidyl-carrier protein  AMP + Diphosphate + L-Threonyl-[L-threonyl-carrier protein]
    6.2.1.71
      R01504 ATP + 2,3-Dihydroxybenzoate  Diphosphate + (2,3-Dihydroxybenzoyl)adenylate
      R12776 (2,3-Dihydroxybenzoyl)adenylate + Aryl-carrier protein  AMP + 2,3-Dihydroxybenzoyl-[aryl-carrier protein]
      R12777 ATP + 2,3-Dihydroxybenzoate + Aryl-carrier protein  AMP + Diphosphate + 2,3-Dihydroxybenzoyl-[aryl-carrier protein]
    6.2.1.72
      R12779 ATP + L-Serine  Diphosphate + (L-Seryl)adenylate
      R12780 (L-Seryl)adenylate + Peptidyl-carrier protein  AMP + L-Seryl-[peptidyl-carrier protein]
      R12781 ATP + L-Serine + Peptidyl-carrier protein  AMP + Diphosphate + L-Seryl-[peptidyl-carrier protein]
    6.2.1.73
      R12782 ATP + L-Tryptophan  Diphosphate + (L-Tryptophyl)adenylate
      R12783 (L-Tryptophyl)adenylate + Peptidyl-carrier protein  AMP + L-Tryptophyl-[peptidyl-carrier protein]
      R12784 ATP + L-Tryptophan + Peptidyl-carrier protein  AMP + Diphosphate + L-Tryptophyl-[peptidyl-carrier protein]
    6.2.1.74
      R12789 ATP + 3-Amino-5-hydroxybenzoate + Acyl-carrier protein  3-Amino-5-hydroxybenzoyl-[acyl-carrier protein] + AMP + Diphosphate
    6.2.1.75
      R12968 ATP + Indole-3-acetate + CoA  AMP + Diphosphate + S-2-(Indol-3-yl)acetyl-CoA
    6.2.1.76
      R12300 ATP + Malonate + CoA  AMP + Diphosphate + Malonyl-CoA
    6.2.1.77
      R13534 ATP + L-Lysine + [L-Lysyl-carrier protein]  AMP + Diphosphate + L-Lysyl-[L-lysyl-carrier protein]
      R13535 ATP + L-Lysine  Diphosphate + (L-Lysyl)adenylate
      R13536 (L-Lysyl)adenylate + [L-Lysyl-carrier protein]  AMP + L-Lysyl-[L-lysyl-carrier protein]
    6.2.1.78
      R13496 ATP + L-beta-Phenylalanine + CoA  AMP + Diphosphate + beta-Phenylalanoyl-CoA
      R13497 ATP + L-beta-Phenylalanine  Diphosphate + [(3R)-beta-Phenylalanyl]adenylate
      R13498 [(3R)-beta-Phenylalanyl]adenylate + CoA  AMP + beta-Phenylalanoyl-CoA
    6.2.1.-
      R02699 ATP + 4-Hydroxyphenylacetate + CoA  AMP + Diphosphate + 4-Hydroxyphenylacetyl-CoA
      R03157 3-Hydroxypropionyl-CoA + Orthophosphate + ADP  3-Hydroxypropanoate + CoA + ATP
      R03383 Methylmalonate + CoA + ATP  (R)-Methylmalonyl-CoA + AMP + Diphosphate
      R05451 CoA + ATP + 2,4-Dichlorobenzoate  Diphosphate + 2,4-Dichlorobenzoyl-CoA + AMP
      R05452 3-Oxo-3-phenylpropanoate + CoA + ATP  Diphosphate + Benzoylacetyl-CoA + AMP
      R05620 Cyclohexane-1-carboxylate + CoA + ATP  Cyclohexane-1-carbonyl-CoA + AMP + Diphosphate
      R06367 Perillic acid + CoA + ATP  Perillyl-CoA + H2O + ADP + Orthophosphate
      R06368 Perillic acid + CoA + ATP  Perillyl-CoA + H2O + AMP + Diphosphate
      R06396 (3R)-3-Isopropenyl-6-oxoheptanoate + CoA + ATP  (3R)-3-Isopropenyl-6-oxoheptanoyl-CoA + H2O + ADP + Orthophosphate
      R06397 (3S)-3-Isopropenyl-6-oxoheptanoate  (3S)-3-Isopropenyl-6-oxoheptanoyl-CoA
      R06409 cis-2-Methyl-5-isopropylhexa-2,5-dienoic acid + ATP + CoA  cis-2-Methyl-5-isopropylhexa-2,5-dienoyl-CoA + AMP + Diphosphate
      R06410 trans-2-Methyl-5-isopropylhexa-2,5-dienoic acid + ATP + CoA  trans-2-Methyl-5-isopropylhexa-2,5-dienoyl-CoA + AMP + Diphosphate
      R06515 (3R)-3-Isopropenyl-6-oxoheptanoate + CoA + ATP  (3R)-3-Isopropenyl-6-oxoheptanoyl-CoA + H2O + AMP + Diphosphate
      R06731 Pseudoecgonine + ATP + CoA  Pseudoecgonyl-CoA + AMP
      R06944 Adipate + CoA + ATP  Adipyl-CoA + AMP + Diphosphate
      R07325 ATP + Acid + Acyl-carrier protein  AMP + Diphosphate + Acyl-[acyl-carrier protein]
      R07828 Cyclopropanecarboxylate + CoA + ATP  Cyclopropanecarboxyl-CoA + ADP + Orthophosphate
      R07887 ATP + (9S,13S,15Z)-12-Oxo-10,11-dihydrophyto-15-enoate + CoA  AMP + Diphosphate + OPC8-CoA
      R08088 Citronellate + CoA + ATP  Citronellyl-CoA + AMP + Diphosphate
      R11367 ATP + (S)-beta-Tyrosine + Peptidyl-carrier protein  AMP + Diphosphate + (S)-beta-Tyrosyl-[pcp]
      R11370 ATP + 6-Methylsalicylate + CoA  AMP + Diphosphate + 6-Methylsalicylyl-CoA
      R11392 ATP + (R)-2-Aza-beta-tyrosine + Peptidyl-carrier protein  AMP + Diphosphate + (R)-2-Aza-beta-tyrosyl-[pcp]
      R13030 Sulfoacetate + CoA + ATP  Sulfoacetyl-CoA + AMP + Diphosphate
      R13274 ATP + Meromycolic acid + Acyl-carrier protein  AMP + Diphosphate + Meromycoloyl-[acp Pks13]
      R13566 Sulfoacetyl-CoA + ADP + Orthophosphate  Sulfoacetate + ATP + CoA
      R13572 3-Sulfopropionyl-CoA + ADP + Orthophosphate  3-Sulfopropionate + ATP + CoA
6.3 Forming carbon-nitrogen bonds
  6.3.1 Acid-D-ammonia (or amine) ligases (amide synthases)
    6.3.1.1
      R00483 ATP + L-Aspartate + Ammonia  AMP + Diphosphate + L-Asparagine
    6.3.1.2
      R00253 ATP + L-Glutamate + Ammonia  ADP + Orthophosphate + L-Glutamine
    6.3.1.4
      R00482 ATP + L-Aspartate + Ammonia  ADP + Orthophosphate + L-Asparagine
    6.3.1.5
      R00189 ATP + Deamino-NAD+ + Ammonia  AMP + Diphosphate + NAD+
    6.3.1.6
      R02929 ATP + L-Glutamate + Ethylamine  ADP + Orthophosphate + N5-Ethyl-L-glutamine
    6.3.1.7
      R02711 ATP + 4-Methylene-L-glutamate + Ammonia  AMP + Diphosphate + 4-Methylene-L-glutamine
    6.3.1.8
      R01917 ATP + Glutathione + Spermidine  ADP + Orthophosphate + Glutathionylspermidine
    6.3.1.9
      R01917 ATP + Glutathione + Spermidine  ADP + Orthophosphate + Glutathionylspermidine
      R03822 ATP + Glutathionylspermidine + Glutathione  ADP + Orthophosphate + Trypanothione
      R08352 ATP + Glutathione + Spermine  ADP + Orthophosphate + Glutathionylspermine
      R08353 ATP + Glutathione + Glutathionylspermine  ADP + Orthophosphate + Bis(glutathionyl)spermine
      R08354 ATP + Glutathione + Aminopropylcadaverine  ADP + Orthophosphate + Glutathionylaminopropylcadaverine
      R08355 ATP + Glutathione + Glutathionylaminopropylcadaverine  ADP + Orthophosphate + Homotrypanothione
    6.3.1.10
      R06529 Adenosyl cobyrinate hexaamide + D-1-Aminopropan-2-ol O-phosphate + ATP  Adenosyl cobinamide phosphate + ADP + Orthophosphate
      R07302 ATP + Adenosyl cobyrinate hexaamide + (R)-1-Aminopropan-2-ol  ADP + Orthophosphate + Adenosyl cobinamide
    6.3.1.11
      R07414 ATP + L-Glutamate + Putrescine  ADP + Orthophosphate + gamma-L-Glutamylputrescine
    6.3.1.12
      R09590 ATP + D-Aspartate + [beta-GlcNAc-(1->4)-Mur2Ac(oyl-L-Ala-gamma-D-Glu-L-Lys-D-Ala-D-Ala)]n  [beta-GlcNAc-(1->4)-Mur2Ac(oyl-L-Ala-gamma-D-Glu-6-N-(beta-D-Asp)-L-Lys-D-Ala-D-Ala)]n + ADP + Orthophosphate

Name of this hierarchy: Enzymatic Reactions
KEGG BRITE hierarchy br08201
